Curated chemical-gene interactions, Comparative Toxicogenomics Database
Organism: Bos taurus

The compound results in increased phosphorylation of protein:
- CFTR (PMID 12519749)

Interactions in context:
- the compound inhibits the reaction [Acrolein results in increased metabolism of ALB protein] (PMID 23220588)
- the compound inhibits the reaction [chloroacetaldehyde results in increased metabolism of ALB protein] (PMID 23220588)
- [Bicarbonates co-treated with the compound] results in increased phosphorylation of CFTR protein (PMID 12519749)

Compound: sodium bisulfite (MeSH C009279)
